Pathway figure: The inflammasome in insulin resistance and type 2 diabetes mellitus
Paper: Role of the inflammasome in insulin resistance and type 2 diabetes mellitus. Shen Lu, et al. Front Immunol. 2023;14:1052756. PMC10040598, F1
Text mining of the figure suggests these Homo sapiens genes: GRB2, IRS1, MTOR, PDK1

Caption: Schematic representation of insulin signaling pathway Insulin works mainly through two pathways, the PI3K and MAPKs. As for PI3K signaling pathway, insulin binds to the α-subunit of the INSR on the cell membrane of target tissues, leading to phosphorylation of the β subunit tyrosine site in the cytoplasm. Then activated IRS-1 binds to the regulatory p85 subunit of downstream PI3K, thereby leading to the phosphorylation of Akt, which in turn phosphorylates AS160 and promotes the transport of GLUT4 from intracellular vesicles to the plasma membrane, increasing transport of glucose into the cell and promoting synthesis of hepatic glycogen, inhibiting glycogen decomposition, and reducing blood glucose concentrations. Akt also can inhibit the activity of nuclear transcription factor FoxO, thereby inhibiting gluconeogenesis. Regarding another MAPK signaling pathway, after insulin binding with INSR, the activated IRS-2 can bind to the SH2 segment of Grb2, and then acts on the signaling protein GDP/GTP exchange factor to convert the inactive Ras-GDP into active Ras-GTP. Activated Ras recruits Raf serine kinase, which can phosphorylates MAPKK serine, a MAPK kinase that activates MAPK. Activated MAPK can induce phosphorylation of various target proteins that participate in the phosphorylation of ERK1/2 to regulate cell proliferation, cell variation, angiogenesis, DNA repair, etc.
